Thermodynamics of the reactions of D-xylulose reductase (EC 1.1.1.9), NIST TECRDB

xylitol(aq) + NAD(aq) = D-xylulose(aq) + NADH(aq)
  Ditzelm|ller G.; Kubicek C.P.; Wvhrer W.; Rvhr M.; FEMS Microbiol. Lett.; 25 195 (1984). Method: spectrophotometry. Buffer: Tris (0.025 mol dm-3) + HCl.
  - K' 0.00043, T 298.15 K, pH 7, rating C
xylitol(aq) + NAD(aq) = D-xylulose(aq) + NADH(aq)
  Rizzi M.; Harwart K.; Bui-Thanh N.-A.; Dellweg H.; J. Ferment. Bioeng.; 67 25 (1989). Method: spectrophotometry. Buffer: Tris (0.05 mol dm-3) + HCl.
  - K' 0.00069, T 298.15 K, pH 7, rating C
xylitol(aq) + NAD(aq) = D-xylulose(aq) + NADH(aq)
  Sugai J.K.; Veiga L.A.; An. Acad. Brasil Cienc.; 53 183 (1981). Method: spectrophotometry. Buffer: glycine (0.030 mol dm-3) + NaOH.
  - K' 0.06, T 298.15 K, pH 9.5, rating C
xylitol(aq) + NAD(aq) = D-xylulose(aq) + NADH(aq)
  Hollmann S.; Hoppe-Seyler's Z. Physiol. Chem.; 317 193 (1959). Method: spectrophotometry. Buffer: Tris (0.05 mol dm-3).
  - K' 0.000418, T 298.15 K, pH 7, rating B
  - K' 0.00418, T 298.15 K, pH 8, rating B
D-sorbitol(aq) + NAD(aq) = D-fructose(aq) + NADH(aq)
  Hollmann S.; Hoppe-Seyler's Z. Physiol. Chem.; 317 193 (1959). Method: spectrophotometry. Buffer: Tris (0.05 mol dm-3).
  - K' 0.00419, T 298.15 K, pH 7, rating B
  - K' 0.0419, T 298.15 K, pH 8, rating B
ribitol(aq) + NAD(aq) = D-ribulose(aq) + NADH(aq)
  Hollmann S.; Hoppe-Seyler's Z. Physiol. Chem.; 317 193 (1959). Method: spectrophotometry. Buffer: Tris (0.05 mol dm-3).
  - K' 0.000175, T 298.15 K, pH 7, rating B
  - K' 0.00175, T 298.15 K, pH 8, rating B
L-iditol(aq) + NAD(aq) = L-sorbose(aq) + NADH(aq)
  Hollmann S.; Hoppe-Seyler's Z. Physiol. Chem.; 317 193 (1959). Method: spectrophotometry. Buffer: Tris (0.05 mol dm-3).
  - K' 0.00423, T 298.15 K, pH 7, rating B
  - K' 0.0423, T 298.15 K, pH 8, rating B